# ATP synthase subunit b, mitochondrial (gene ATP5F1, UniProt P13619, BMDBP00756)

Organism: Bos taurus
Type: enzyme
General function: Involved in hydrogen ion transmembrane transporter acti
Specific function: Mitochondrial membrane ATP synthase (F(1)F(0) ATP synthase or Complex V) produces ATP from ADP in the presence of a proton gradient across the membrane which is generated by electron transport complexes of the respiratory chain. F-type ATPases consist of two structural domains, F(1) - containing the extramembraneous catalytic core, and F(0) - containing the membrane proton channel, linked together by a central stalk and a peripheral stalk. During catalysis, ATP synthesis in the catalytic domain of F(1) is coupled via a rotary mechanism of the central stalk subunits to proton translocation. Part of the complex F(0) domain and the peripheric stalk, which acts as a stator to hold the catalytic alpha(3)beta(3) subcomplex and subunit a/ATP6 static relative to the rotary elements.

## Associated metabolites
Hydrogen